Organisms with evidence: Clarkia breweri, Lavandula angustifolia, Solanum lycopersicum
Source: PlantCyc 17.0

Reactions in order:
1. prenyl pyrophosphate + 3-methylbut-3-en-1-yl pyrophosphate => geranyl pyrophosphate + pyrophosphate (EC 2.5.1.1)
   enzyme: dimethylallyltranstransferase [Arabidopsis thaliana], encoded by FPS1 (AT5G47770); evidence: PMID 8631820, 7858223. Note: The Arabidopsis thaliana gene FPS1 was shown to complement the mutant phenotype of the Saccharomyces cerevisiae mutant strain CC25 which bears a leaky mutation (erg20) preventing the condensation of GPP with IPP to form FPP, resulting in a lethal phenotype. The complementation experiment therefore demonstrates the ability of FPS to catalyze the conversion of GPP into FPP. Moreover, the Arabidopsis gene was also able to complement another S. cerevisiae mutant strain (DD163) where the FPP synthase gene was fully disrupted, showing that the FPS1 catalyzes both IPP condensation steps.
   enzyme: geranylpyrophosphate synthase [Arabidopsis thaliana], encoded by GPPS (AT2G34630); evidence: PMID 11069698. Note: The Arabidopsis thaliana protein encoded by the GPPS gene was expressed in E. coli. Extracts of the bacteria recombinantly expressing the heterologous protein were shown to catalyze the condensation of DMAPP and IPP into GPP. The protein fused to the reporter GFP was shown to localize in the chloroplasts of Arabidopsis leaves. The enzyme was not able to accept any other allylic diphosphate substrates (GPP, FPP, GGPP) for prenyl condensation.
   enzyme: geranyl pyrophosphate synthase [Capsicum annuum], encoded by GGPS1-C; located in plastid; evidence: PMID 1303794, 7888631. Note: The enzyme was isolated by affinity chromatography and purified to homogeneity from Capsicum chromoplasts. It is a homodimeric enzyme. In chromoplasts, this protein behaves as an integral component of the phytoene synthase complex involved in superpathway of carotenoid biosynthesis in plants. The enzyme is devoid of isopentenyl pyrophosphate isomerase activity.
   enzyme: Z,Z-farnesyl pyrophosphate synthase [Solanum habrochaites], encoded by zFPS; evidence: PMID 19155349. Note: A cDNA clone was isolated from the glandular trichomes of Wild tomato Solanum habrochaites. The cDNA encodes a protein that can catalyze the conversion of 3-methylbut-3-en-1-yl pyrophosphate and prenyl pyrophosphate into (2Z,6Z)-farnesyl pyrophosphate. This gene bears homology to kaurene synthases and co-segrgates with SBS (santalene and bergamotene synthase). It is specifically expressed in the trichomes.
   enzyme: geranyl diphosphate synthase [Clarkia breweri], encoded by G-15940; evidence: PMID 11848932, 15031409. Note: GPP synthase (GPPS) catalyzes the synthesis of the C10 monoterpene geranyl diphosphate (GPP) from the C5 compounds isopentenyl diphosphate and dimethylallyl diphosphate. Clarkia breweri has a floral scent rich in monoterpenes and possesses a heterodimeric GPPS similar to the one reported from Mentha x piperita (peppermint). A cDNA encoding the small subunit of the enzyme was isolated from Clarkia breweri and shown to have 45% amino acid sequence identity to the Mentha x piperita GPPS small subunit. The Clarkia breweri small subunit was coexpressed with the large subunit from Mentha x piperita and had geranyl diphosphate synthase activity.
   enzyme: geranyl pyrophosphate synthase [Hevea brasiliensis], encoded by hbgg; evidence: PMID 12531482. Note: A cDNA of Hevea brasiliensis (hggp) was shown to encode for a protein with geranylgeranyl diphosphate synthase activity (GGPP synthase). The protein, expressed in E.coli and purified, has a broad pH profile with a wide optimum range around 8-9. The enzyme is inactive when assayed in metal-free buffer, and the activity is recovered upon addition of Mg2+ or Mn2+ to the reaction mixture (optima: 5 mM and 0.1 mM, respectively). The enzyme is predicted to be targeted to the chloroplast although this assertion has not been experimentally verified.
   enzyme: geranyl pyrophosphate synthase [Mentha x piperita], gene not recorded; inhibited by alendronate, pamidronate, zoledronate (competitive), herbicide 14A, minodronate (competitive), risedronate; evidence: PMID 11733504, 10557273, 14725857. Note: A protein complex with geranylpyrophosphate synthase (GPPS) activity isolated from peppermint (Mentha x piperita) is composed of two subunits: a large subunit resembling geranylgeranyl pyrophosphate synthases, and a small subunit that does not resemble any known prenyltransferases. Neither subunit is active in prenyltransfer catalysis when expressed alone ). The complex was inactive with GPP or farnesyl pyrophosphate (FPP) as cosubstrates and was therefore devoid of FPP and GGPP synthase activity. Although the complex was initially characterized as a heterodimer, a recent study has shown that most (~ 70%) of the catalytic activity coelutes with a heterotetramer (dimer of the heterodimeric form) whilst the heterodimer accounts for the remaining activity (~ 30%). A number of hybrid complexes were generated using the small subunit of GPPS with geranylgeranyldiphosphate synthases from Taxus Canadensis and Abies grandis (which normally forms homodimers). In both cases, the presence of the GPPS small subunit conferred the ability to the hybrid complexes to catalyze mostly the production of GPP from DMAPP and IPP, suggesting that the small subunit serves to bind to and constrict the GGPPS active site cavity, thereby restricting the ability to conduct elongation beyond the C10 stage.
   enzyme: dimethylallyltranstransferase [Artemisia annua], encoded by FPS1. Note: Catalyzes the sequential condensation of isopentenyl pyrophosphate with dimethylallyl pyrophosphate to form geranylpyrophosphate which leads to the final product farnesyl pyrophosphate.
   enzyme: dimethylallyltranstransferase [Arabidopsis thaliana], encoded by FPS2 (AT4G17190); evidence: PMID 8631820
2. geranyl pyrophosphate + H2O => (3R)-linalool + pyrophosphate (EC 4.2.3.26)
   enzyme: (R)-linalool synthase [Solanum lycopersicum], encoded by MTS1; evidence: PMID 17440821. Note: A cDNA clone was isolated from tomato (Solanum lycopersicum) leaves. The cDNA was recombinantly expressed in E.coli with one amino acid deleted from the plastid targeting peptide. The molecular mass of the expressed protein was calculated from amino acid sequence to be 70.8 kDa. The protein was shown to catalyze the conversion of geranyl diphosphate into (3R)-linalool.
   enzyme: linalool synthase [Mentha aquatica], encoded by LinS; evidence: PMID 12176064. Note: A cDNA clone was isolated from immature Bergamot mint (Mentha aquatica) leaves. The cDNA was recombinantly expressed in Escherichia coli in its truncated form, which is devoid of the transit peptide (the molecular mass of the truncated protein was determined at 64 kDa ). The protein was shown to catalyze the conversion of geranyl diphosphate into (3R)-linalool.
   enzyme: (-)-linalool synthase [Zea mays], encoded by TPS1; evidence: PMID 12481088. Note: The TPS1 gene was isolated from a maize EST library based on sequence similarities with terpene synthases from other species. This gene was characterized by heterologous expression in Escherichia coli where it was shown to encode a terpene synthase. The bacterial extract containing the heterologous protein was incubated in the presence of geranyl diphosphate, (2E,6E)-farnesyl diphosphate and geranylgeranyl diphosphate. The enzyme did not accept geranylgeranyl diphosphate as substrate. In the presence of (2E,6E)-farnesyl diphosphate, the enzyme produces three acyclic sesquiterpenes: (2E,6E)-farnesol (45%), (3R,6E)-nerolidol (29%) and (E)-β-farnesene (26%). In the presence of geranyl diphosphate, the enzyme produces two acyclic monoterpenes: (3R)-linalool and geraniol. A chiral analysis of linalool showed that it was almost exclusively in its (3R)-enantiomeric form. Divalent cations are required for activity. Mg2+ and Mn2+ ions gave substantial activity (the highest activity was obtained with Mg2+ at 5 mM). The respective Km values for Mg2+ and Mn2+ are 470 and 26 μM.
   enzyme: linalool synthase [Lavandula angustifolia], encoded by LaLins; evidence: PMID 17662687. Note: A cDNA was isolated from lavender Lavandula angustifolia leaves and flowers. The cDNA was recombinantly expressed in E.coli and the molecular weight of the protein was determined at 65.6 kDa. The protein was shown to catalyze the conversion of geranyl pyrophosphate to (3R)-linalool with enantiomeric purity of 98.5%.
   enzyme: linalool synthase [Artemisia annua], encoded by QH1; evidence: PMID 10562427. Note: This enzyme is a monoterpene synthase that catalyzes the formation of (3R)-linalool from geranyl diphosphate. Enzyme activity is located in the plastid chloroplast and it is highly expressed in leaves and not in stems or roots.
   enzyme: (3R)-linalool synthase [Picea abies], encoded by TPS-Lin; evidence: PMID 15310829. Note: A cDNA clone was isolated from the shoots of Norway spruce (Picea abies L. Karst) seedlings. The cDNA cloned and expressed into E. coli where it was tested for its terpene synthase activity in the presence of geranyl pyrophosphate, (2E,6E)-farnesyl pyrophosphate and geranylgeranyl pyrophosphate. In the presence of geranyl pyrophosphate, the enzyme predominantly catalyzed the formation (-)-linalool (96.6%), a small amount of (+)-linalool (1.6%) and trace amounts of (E)-β-ocimene (1.0%), β-myrcene (0.2%), (+)-3-carene (0.2%), and terpinolene (0.1%).
3. geranyl pyrophosphate + H2O => (3S)-linalool + pyrophosphate (EC 4.2.3.25)
   enzyme: S-linalool synthase [Setaria italica], encoded by Seita.1G108500, Seita.1G108600
   enzyme: S-linalool synthase [Arabidopsis thaliana], encoded by AT1G61680
   enzyme: linalool synthase [Clarkia breweri], encoded by Lis; evidence: PMID 8768373. Note: A cDNA was cloned from the flowers of Clarkia breweri. The molecular weight of the protein was determined at 99.7 kDa. The protein is expressed only in the transmitting tract of the stigma and style and the epidermal cells of the petals. The protein was shown to catalyze the conversion of geranyl pyrophosphate to (3S)-linalool.
   enzyme: (+)-linalool synthase [Selaginella moellendorffii], encoded by MTPSL22; evidence: PMID 22908266. Note: MTPSL22 is a member of a large family of terpene synthases in the basal non-vascular lycophyte Selaginella moellendorffii. Interestingly, this lycophyte has terpene synthases that resemble many of their plant counterparts, however it also has a number of proteins, including MTPSL22, with greater similarity to microbial terpene synthases. The activities of these microbial-type terpene synthase-like genes were analyzed using recombinant protein. MTPSL22 appears to produce (3S)-linalool and (3S,6E)-nerolidol as its major products. Both of these compounds have been identified in the set of volatiles emitted from Selaginella moellendorffii treated with the fungal elicitor alamethicin suggesting that they may play a role in plant defense.
   enzyme: (3S)-linalool synthase [Picea abies], encoded by TPS-Lin; evidence: PMID 15310829. Note: A cDNA clone was isolated from the shoots of Norway spruce (Picea abies L. Karst) seedlings. The cDNA cloned and expressed into E. coli where it was tested for its terpene synthase activity in the presence of geranyl pyrophosphate, (2E,6E)-farnesyl pyrophosphate and geranylgeranyl pyrophosphate. In the presence of geranyl pyrophosphate, the enzyme predominantly catalyzed the formation (-)-linalool (96.6%), a small amount of (+)-linalool (1.6%) and trace amounts of (E)-β-ocimene (1.0%), β-myrcene (0.2%), (+)-3-carene (0.2%), and terpinolene (0.1%).
   follows step 1

Genes (18): FPS1, GPPS, GGPS1-C, zFPS, G-15940, hbgg, FPS2, MTS1, LinS, TPS1, LaLins, QH1, TPS-Lin, Seita.1G108500, AT1G61680, Lis, MTPSL22, Seita.1G108600

The pathway described above is: superpathway of linalool biosynthesis

Identifier: PWY2OL-4
Pathway class: Linalool Biosynthesis
Sub-pathways: (3R)-linalool biosynthesis; (3S)-linalool biosynthesis
Linked pathways: prenyl pyrophosphate -> mevalonate pathway I (eukaryotes and bacteria); (2E,6E)-farnesyl pyrophosphate -> methylerythritol phosphate pathway I
Expected taxonomic range: Magnoliopsida; Fungi
References: PMID 17440821, 15668008, 21488169, 11848932, 7864636, 12176064

Summary:
General Background Linalool is an acyclic monoterpene alcohol with a pleasant fragrance associated with a diverse array of plant. It is a primary compound in floral scent research. Both (3R)-linalool and (3S)-linalool enantiomeric forms occur in nature. Linalool is involved as an attractant in plant interactions with pollinators, herbivores and parasitoids. It has also been shown to be induced by artificial wounding and by jasmonic acid [PMID 17440821]. The de novo synthesis of linalool has been demonstrated in floral tissues [PMID 17440821], barks and roots. Fungi, junipers, dicots and monocots emit linalool along with other monoterpenoids. Even though fungi typically do not produce monoterpenes, the de novo synthesis of linalool was demonstrate in the wine yeast strain, S. cerevisiae M522, in the absence of grape derived precursors [PMID 15668008]. Recently, it has been demonstrated that linalool is a potent precursor for an advanced biofuel. It can be chemically converted to 1-methyl-cyclopent-2-enol and isobutylene. Dehydration of the alcohol gives rise to methylcyclopentadiene dimers which can be converted into a high density fuel [PMID 21488169]. About this Pathway This superpathway describes the production of the two linalool enantiomers (3R)-linalool and (3S)-linalool, which does not necessarily occur in the same organism. The C10 monoterpene geranyl diphosphate (GPP) is synthesized from the C5 compounds isopentenyl diphosphate and dimethylallyl diphosphate by the action of EC 2.5.1.1, dimethylallyltranstransferase [PMID 11848932]. (3S)-linalool is produced in a single step from geranyl diphosphate by the monomeric enzyme EC 4.2.3.25, S-linalool synthase (LIS), which was discovered in the plant Clarkia breweri [PMID 7864636]. LIS activity is detected only in floral tissues of the plant. (3R)-linalool is produced in a single step from geranyl diphosphate by EC 4.2.3.26, R-linalool synthase, which was discovered in Mentha aquatica citrata (bergamot mint) [PMID 12176064].
